PdxQ3 regulon
Silicibacter pomeroyi DSS-3, RegPrecise 3

Biological process: Metabolite transport; Pyridoxine/pyridoxal homeostasis
Regulator family: GntR/MocR
Regulator locus tag: SPOA0149
Regulog: PdxQ3 - Rhodobacterales
Regulator type: Transcription factor
Size: 1 genes in 1 operons
Method: comparative genomics reconstruction; positions are relative to the first gene's start codon

Regulated operons:
- PF07690. Site: AGCGTACT-(1)-GATACAAT-(6)-ATTGTACT at -83 (score 10.6). Genes: PF07690 (SPOA0148): putative transporter, major facilitator transporter family.
